Wastewater
Danio rerio, Comparative Toxicogenomics Database, MeSH D062065

Wastewater results in increased expression of mRNA:
- cyp1a, cyp1b1 (PMID 29758497)
